Pathway figure: Epigenetic modifications in drug resistance and treatment of breast cancer
Paper: The role of epigenetic modifications in drug resistance and treatment of breast cancer. Mohsen Karami Fath, et al. Cell Mol Biol Lett. 2022;27:52. PMC9238060, F1
Candidate Homo sapiens genes, from OCR of the figure and alias matching: SMAD2, SMAD4, SMAD3, EGFR, APC, CTNNB1

Caption: HER2 and Wnt/β-catenin signaling are two essential pathways with essential roles in the progression of breast cancer cells. HER2 signaling exerts its function via dimerization and thereby activation of various other pathways, such as PI3K/AKT, leading to EMT migration and, thus, cancer progression. The function of TGFβ can culminate in cytostasis and prevent cancer progression. Even though it can enhance phosphorylation as S208 of SMAD3, it amplifies the PI3K/AKT signaling pathway to promote breast cancer. In addition, the Wnt/β-catenin pathway can act as a breast cancer promoter and exacerbate the disease by entering β-catenin into the nucleus and affecting TCF/LEF
